# Cell Adhesion Molecules and Their Ligands (part 3 of 3)
KEGG BRITE hierarchy ko04516

## 2. Integrin Family
      K13375  TGFB1; transforming growth factor beta-1  Soluble ligands
      K13376  TGFB2; transforming growth factor beta-2  Soluble ligands
      K13377  TGFB3; transforming growth factor beta-3  Soluble ligands
      K04384  TGFBN; transforming growth factor beta, invertebrate  Soluble ligands
      Human coxsackievirus A9 (strain Griggs) [TAX:12068], VP1  Viruses
      Human coxsackievirus A9B [TAX:145389], VP1  Viruses
      Foot-and-mouth disease virus A [TAX:12111] [RS:NC_011450], VP1  Viruses
      Foot-and-mouth disease virus Asia 1 [TAX:110195] [RS:NC_004915], VP1  Viruses
      Foot-and-mouth disease virus C [TAX:12116] [RS:NC_002554], VP1  Viruses
      Foot-and-mouth disease virus O [TAX:12118] [RS:NC_004004], VP1  Viruses
      Foot-and-mouth disease virus SAT 1 [TAX:12122] [RS:NC_011451], VP1  Viruses
      Foot-and-mouth disease virus SAT 2 [TAX:35292] [RS:NC_003992], VP1  Viruses
      Foot-and-mouth disease virus SAT 3 [TAX:12123] [RS:NC_011452], VP1  Viruses
      Coxsackievirus B1 (strain Japan) [TAX:103902], VP1, 2, 3  Viruses
      Coxsackievirus B3 (strain Nancy) [TAX:103903], VP1, 2, 3  Viruses
      Coxsackievirus B3 (strain Woodruff) [TAX:103904], VP1, 2, 3  Viruses
      Coxsackievirus B5 (strain Peterborough / 1954/UK/85) [TAX:103907], VP1, 2, 3  Viruses
Beta7 integrins
  alpha 4 beta 7
    ITGA4; integrin alpha 4 [KO:K06483]
    ITGB7; integrin beta 7 [KO:K06590]
      K06527 VCAM1; vascular cell adhesion molecule 1  Cell adhesion molecules (CAMs)
      K06779 MADCAM1; mucosal vascular addressin cell adhesion molecule 1  Cell adhesion molecules (CAMs)
      K05717 FN1; fibronectin 1  Extracellular matrix (ECM) components
      enterotoxin type A, putative [SAC:SACOL1657]  Bacterial pathogens
      seb; staphylococcal enterotoxin B [SAC:SACOL0907]  Bacterial pathogens
      K11043 tst; toxic shock syndrome toxin-1  Bacterial pathogens
      sec3; enterotoxin typeC3 [SAV:SAV2009]  Bacterial pathogens
      speA3; exotoxin type A - phage associated [SPG:SpyM3_1301]  Bacterial pathogens
  alpha E beta 7
    ITGAE; integrin alpha E [KO:K06524]
    ITGB7; integrin beta 7 [KO:K06590]
      K05689 CDHE, CDH1; cadherin 1, type 1, E-cadherin  Cell adhesion molecules (CAMs)
Beta8 integrins
  alpha V beta 8
    ITGAV; integrin alpha V [KO:K06487]
    ITGB8; integrin beta 8 [KO:K06591]
      K06237 COL4A; collagen, type IV, alpha  Extracellular matrix (ECM) components
      K05717 FN1; fibronectin 1  Extracellular matrix (ECM) components
      K06251 VTN; vitronectin  Extracellular matrix (ECM) components
      K13375 TGFB1; transforming growth factor beta-1  Soluble ligands
      K13376 TGFB2; transforming growth factor beta-2  Soluble ligands
      K13377 TGFB3; transforming growth factor beta-3  Soluble ligands
      K04384 TGFBN; transforming growth factor beta, invertebrate  Soluble ligands

## 3. Selectin Family
SELL; selectin, lymphocyte [KO:K06495]
  K06815 GLYCAM1; glycosylation dependent cell adhesion molecule 1  Cell adhesion molecules (CAMs)
  K06474 CD34; CD34 antigen  Cell adhesion molecules (CAMs)
  K06817 PODXL; podocalyxin-like  Cell adhesion molecules (CAMs)
  K06818 PODXL2; podocalyxin-like 2  Cell adhesion molecules (CAMs)
  K06779 MADCAM1; mucosal vascular addressin cell adhesion molecule 1  Cell adhesion molecules (CAMs)
  K06544 SELPLG; selectin P ligand  Cell adhesion molecules (CAMs)
  K06793 VCAN, CSPG2; versican core protein  Cell adhesion molecules (CAMs)
  K06494 SELE; selectin, endothelial cell  Cell adhesion molecules (CAMs)
  K16663 CD300LG, NEPMUCIN; CMRF35-like molecule 9  Cell adhesion molecules (CAMs)
  K16664 EMCN; endomucin  Cell adhesion molecules (CAMs)
  sialyl Lewis x antigen [GL:G00242]  Other cell surface / pericellular molecules
  enterotoxin type A, putative [SAC:SACOL1657]  Bacterial pathogens
  seb; staphylococcal enterotoxin B [SAC:SACOL0907]  Bacterial pathogens
  K11043 tst; toxic shock syndrome toxin-1  Bacterial pathogens
  sec3; enterotoxin typeC3 [SAV:SAV2009]  Bacterial pathogens
  speA3; exotoxin type A - phage associated [SPG:SpyM3_1301]  Bacterial pathogens
SELE; selectin, endothelial cell [KO:K06494]
  K06499 CEACAM; carcinoembryonic antigen-related cell adhesion molecule  Cell adhesion molecules (CAMs)
  CR3, Mac-1  Cell adhesion molecules (CAMs)
    K06461 ITGAM; integrin alpha M
    K06464 ITGB2; integrin beta 2
  K06495 SELL; selectin, lymphocyte  Cell adhesion molecules (CAMs)
  K06256 CD44; CD44 antigen  Cell adhesion molecules (CAMs)
  K06816 GLG1, ESL1; golgi apparatus protein 1  Cell adhesion molecules (CAMs)
  K06477 SPN, CD43; sialophorin  Cell adhesion molecules (CAMs)
  K06544 SELPLG; selectin P ligand  Cell adhesion molecules (CAMs)
  K06818 PODXL2; podocalyxin-like 2  Cell adhesion molecules (CAMs)
  sialyl Lewis x antigen [GL:G00242]  Other cell surface / pericellular molecules
  sialyl Lewis a antigen [GL:G00257]  Other cell surface / pericellular molecules
  enterotoxin type A, putative [SAC:SACOL1657]  Bacterial pathogens
  seb; staphylococcal enterotoxin B [SAC:SACOL0907]  Bacterial pathogens
  K11043 tst; toxic shock syndrome toxin-1  Bacterial pathogens
  sec3; enterotoxin typeC3 [SAV:SAV2009]  Bacterial pathogens
  speA3; exotoxin type A - phage associated [SPG:SpyM3_1301]  Bacterial pathogens
SELP; selectin, platelet [KO:K06496]
  K06544 SELPLG; selectin P ligand  Cell adhesion molecules (CAMs)
  K06818 PODXL2; podocalyxin-like 2  Cell adhesion molecules (CAMs)
  K06469 CD24; CD24 antigen  Other cell surface / pericellular molecules
  sialyl Lewis x antigen [GL:G00242]  Other cell surface / pericellular molecules
  enterotoxin type A, putative [SAC:SACOL1657]  Bacterial pathogens
  seb; staphylococcal enterotoxin B [SAC:SACOL0907]  Bacterial pathogens
  K11043 tst; toxic shock syndrome toxin-1  Bacterial pathogens
  sec3; enterotoxin typeC3 [SAV:SAV2009]  Bacterial pathogens
  speA3; exotoxin type A - phage associated [SPG:SpyM3_1301]  Bacterial pathogens

## 4. Link Protein Family
CD44; CD44 antigen [KO:K06256]
  K06494 SELE; selectin, endothelial cell  Cell adhesion molecules (CAMs)
  K06793 VCAN, CSPG2; versican core protein  Cell adhesion molecules (CAMs)
  K06236 COL1AS; collagen, type I/II/III/V/XI/XXIV/XXVII, alpha  Extracellular matrix (ECM) components
  K06237 COL4A; collagen, type IV, alpha  Extracellular matrix (ECM) components
  K05717 FN1; fibronectin 1  Extracellular matrix (ECM) components
  Hyaluronan [GL:G02170]  Extracellular matrix (ECM) components
  K06849 PGSG; proteoglycan peptide core protein  Other cell surface / pericellular molecules
  K04550 LRP1, CD91; low-density lipoprotein receptor-related protein 1 (alpha-2-macroglobulin receptor)  Other cell surface / pericellular molecules
AGC1, CSPG1; aggrecan 1 [KO:K06792]
  K05695 PTPRF, LAR; receptor-type tyrosine-protein phosphatase F [EC:3.1.3.48]  Cell adhesion molecules (CAMs)
  Hyaluronan [GL:G02170]  Extracellular matrix (ECM) components
  K06848 HAPLN1, CRTL1; hyaluronan and proteoglycan link protein 1  Other cell surface / pericellular molecules
  K06841 SEMA5; semaphorin 5  Other cell surface / pericellular molecules
  K16659 RTN4R, NGR; reticulon-4 receptor  Other cell surface / pericellular molecules
  K16660 RTN4RL1, NGR3; reticulon-4 receptor-like 1  Other cell surface / pericellular molecules
VCAN, CSPG2; versican core protein [KO:K06793]
  K05695 PTPRF, LAR; receptor-type tyrosine-protein phosphatase F [EC:3.1.3.48]  Cell adhesion molecules (CAMs)
  K06495 SELL; selectin, lymphocyte  Cell adhesion molecules (CAMs)
  K06256 CD44; CD44 antigen  Cell adhesion molecules (CAMs)
  Hyaluronan [GL:G02170]  Extracellular matrix (ECM) components
  K06848 HAPLN1, CRTL1; hyaluronan and proteoglycan link protein 1  Other cell surface / pericellular molecules
  K06841 SEMA5; semaphorin 5  Other cell surface / pericellular molecules
  K16659 RTN4R, NGR; reticulon-4 receptor  Other cell surface / pericellular molecules
  K16660 RTN4RL1, NGR3; reticulon-4 receptor-like 1  Other cell surface / pericellular molecules
NCAN, CSPG3; neurocan core protein [KO:K06794]
  K06491 NCAM; neural cell adhesion molecule  Cell adhesion molecules (CAMs)
  K06756 NRCAM; neuronal cell adhesion molecule  Cell adhesion molecules (CAMs)
  K06550 L1CAM; L1 cell adhesion molecule  Cell adhesion molecules (CAMs)
  K05695 PTPRF, LAR; receptor-type tyrosine-protein phosphatase F [EC:3.1.3.48]  Cell adhesion molecules (CAMs)
  K06778 PTPRS; receptor-type tyrosine-protein phosphatase S [EC:3.1.3.48]  Cell adhesion molecules (CAMs)
  Hyaluronan [GL:G02170]  Extracellular matrix (ECM) components
  K06848 HAPLN1, CRTL1; hyaluronan and proteoglycan link protein 1  Other cell surface / pericellular molecules
  K06841 SEMA5; semaphorin 5  Other cell surface / pericellular molecules
  K16659 RTN4R, NGR; reticulon-4 receptor  Other cell surface / pericellular molecules
  K16660 RTN4RL1, NGR3; reticulon-4 receptor-like 1  Other cell surface / pericellular molecules
CSPG4; chondroitin sulfate proteoglycan 4 [KO:K08115]
  K05695 PTPRF, LAR; receptor-type tyrosine-protein phosphatase F [EC:3.1.3.48]  Cell adhesion molecules (CAMs)
  Hyaluronan [GL:G02170]  Extracellular matrix (ECM) components
  K06841 SEMA5; semaphorin 5  Other cell surface / pericellular molecules
  K16659 RTN4R, NGR; reticulon-4 receptor  Other cell surface / pericellular molecules
  K16660 RTN4RL1, NGR3; reticulon-4 receptor-like 1  Other cell surface / pericellular molecules
BCAN; brevican [KO:K06795]
  K05695 PTPRF, LAR; receptor-type tyrosine-protein phosphatase F [EC:3.1.3.48]  Cell adhesion molecules (CAMs)
  Hyaluronan [GL:G02170]  Extracellular matrix (ECM) components
  K06841 SEMA5; semaphorin 5  Other cell surface / pericellular molecules
  K16659 RTN4R, NGR; reticulon-4 receptor  Other cell surface / pericellular molecules
  K16660 RTN4RL1, NGR3; reticulon-4 receptor-like 1  Other cell surface / pericellular molecules
PTPRZ; receptor-type tyrosine-protein phosphatase zeta [KO:K08114]
  K06756 NRCAM; neuronal cell adhesion molecule  Cell adhesion molecules (CAMs)
  K06759 CNTN1; contactin 1  Cell adhesion molecules (CAMs)
  K05695 PTPRF, LAR; receptor-type tyrosine-protein phosphatase F [EC:3.1.3.48]  Cell adhesion molecules (CAMs)
  Hyaluronan [GL:G02170]  Extracellular matrix (ECM) components
  K06841 SEMA5; semaphorin 5  Other cell surface / pericellular molecules
  K16659 RTN4R, NGR; reticulon-4 receptor  Other cell surface / pericellular molecules
  K16660 RTN4RL1, NGR3; reticulon-4 receptor-like 1  Other cell surface / pericellular molecules

## 5. Cadherin Family
Classic Cadherins
  Vertebrate Type I classic cadherins
    CDHE, CDH1; cadherin 1, type 1, E-cadherin [KO:K05689]
      K05689 CDHE, CDH1; cadherin 1, type 1, E-cadherin  Cell adhesion molecules (CAMs)
      K06811 CDH17; cadherin 17, LI cadherin  Cell adhesion molecules (CAMs)
      VLA-2  Cell adhesion molecules (CAMs)
        K06481 ITGA2; integrin alpha 2
        K05719 ITGB1; integrin beta 1
      alpha E beta 7  Cell adhesion molecules (CAMs)
        K06524 ITGAE; integrin alpha E
        K06590 ITGB7; integrin beta 7
      K10076 KLRG1; killer cell lectin-like receptor subfamily G, member 1  Other cell surface / pericellular molecules
      inlA; internalin A [LMO:lmo0433]  Bacterial pathogens
    CDH2; cadherin 2, type 1, N-cadherin [KO:K06736]
      K06736 CDH2, NCAD; cadherin 2, type 1, N-cadherin  Cell adhesion molecules (CAMs)
      K06797 CDH4; cadherin 4, type 1, R-cadherin  Cell adhesion molecules (CAMs)
      K04362 FGFR1; fibroblast growth factor receptor 1 [EC:2.7.10.1]  Cell adhesion molecules (CAMs)
      K05095 FGFR4; fibroblast growth factor receptor 4 [EC:2.7.10.1]  Cell adhesion molecules (CAMs)
      K10076 KLRG1; killer cell lectin-like receptor subfamily G, member 1  Other cell surface / pericellular molecules
      K06732 CDCP1; CUB domain-containing protein 1  Other cell surface / pericellular molecules
    CDH3; cadherin 3, type 1, P-cadherin [KO:K06796]
      K06796 CDH3; cadherin 3, type 1, P-cadherin  Cell adhesion molecules (CAMs)
      K06732 CDCP1; CUB domain-containing protein 1  Other cell surface / pericellular molecules
    CDH4; cadherin 4, type 1, R-cadherin [KO:K06797]
      K06736 CDH2, NCAD; cadherin 2, type 1, N-cadherin  Cell adhesion molecules (CAMs)
      K06797 CDH4; cadherin 4, type 1, R-cadherin  Cell adhesion molecules (CAMs)
      K10076 KLRG1; killer cell lectin-like receptor subfamily G, member 1  Other cell surface / pericellular molecules
  Vertebrate Type II classic cadherins
    CDH5; cadherin 5, type 2, VE-cadherin [KO:K06533]
      K06533 CDH5; cadherin 5, type 2, VE-cadherin  Cell adhesion molecules (CAMs)
      K05694 PTPRB, PTPB; receptor-type tyrosine-protein phosphatase beta [EC:3.1.3.48]  Cell adhesion molecules (CAMs)
    CDH6; cadherin 6, type 2, K-cadherin [KO:K06798]
      alpha IIb  beta 3  Cell adhesion molecules (CAMs)
        K06476 ITGA2B; integrin alpha 2B
        K06493 ITGB3; integrin beta 3
      K06798 CDH6; cadherin 6, type 2, K-cadherin  Cell adhesion molecules (CAMs)
      K06799 CDH7; cadherin 7, type 2  Cell adhesion molecules (CAMs)
      K06801 CDH9; cadherin 9, type 2, T1-cadherin  Cell adhesion molecules (CAMs)
      K06802 CDH10; cadherin 10, type 2, T2-cadherin  Cell adhesion molecules (CAMs)
      K06809 CDH15, CDH3, CDH14; cadherin 15, M-cadherin  Cell adhesion molecules (CAMs)
    CDH7; cadherin 7, type 2 [KO:K06799]
      K06798 CDH6; cadherin 6, type 2, K-cadherin  Cell adhesion molecules (CAMs)
      K06799 CDH7; cadherin 7, type 2  Cell adhesion molecules (CAMs)
      K06801 CDH9; cadherin 9, type 2, T1-cadherin  Cell adhesion molecules (CAMs)
      K06804 CDH12; cadherin 12, type 2, N-cadherin 2  Cell adhesion molecules (CAMs)
      K06809 CDH15, CDH3, CDH14; cadherin 15, M-cadherin  Cell adhesion molecules (CAMs)
      K16655 MIA; melanoma inhibitory activity protein  Soluble ligands
    CDH8; cadherin 8, type 2 [KO:K06800]
      K06800 CDH8; cadherin 8, type 2  Cell adhesion molecules (CAMs)
      K06803 CDH11; cadherin 11, type 2, OB-cadherin  Cell adhesion molecules (CAMs)
    CDH9; cadherin 9, type 2, T1-cadherin [KO:K06801]
      K06798 CDH6; cadherin 6, type 2, K-cadherin  Cell adhesion molecules (CAMs)
      K06799 CDH7; cadherin 7, type 2  Cell adhesion molecules (CAMs)
      K06801 CDH9; cadherin 9, type 2, T1-cadherin  Cell adhesion molecules (CAMs)
      K06802 CDH10; cadherin 10, type 2, T2-cadherin  Cell adhesion molecules (CAMs)
      K06809 CDH15, CDH3, CDH14; cadherin 15, M-cadherin  Cell adhesion molecules (CAMs)
    CDH10; cadherin 10, type 2, T2-cadherin [KO:K06802]
      K06798 CDH6; cadherin 6, type 2, K-cadherin  Cell adhesion molecules (CAMs)
      K06801 CDH9; cadherin 9, type 2, T1-cadherin  Cell adhesion molecules (CAMs)
      K06802 CDH10; cadherin 10, type 2, T2-cadherin  Cell adhesion molecules (CAMs)
    CDH11; cadherin 11, type 2, OB-cadherin [KO:K06803]
      K06800 CDH8; cadherin 8, type 2  Cell adhesion molecules (CAMs)
      K06803 CDH11; cadherin 11, type 2, OB-cadherin  Cell adhesion molecules (CAMs)
    CDH12; cadherin 12, type 2, N-cadherin 2 [KO:K06804]
      K06799 CDH7; cadherin 7, type 2  Cell adhesion molecules (CAMs)
      K06804 CDH12; cadherin 12, type 2, N-cadherin 2  Cell adhesion molecules (CAMs)
      K06809 CDH15, CDH3, CDH14; cadherin 15, M-cadherin  Cell adhesion molecules (CAMs)
    CDH18; cadherin 18, type 2 [KO:K06805]
      K06805 CDH18; cadherin 18, type 2  Cell adhesion molecules (CAMs)
    CDH19; cadherin 19, type 2 [KO:K06806]
      K06806 CDH19; cadherin 19, type 2  Cell adhesion molecules (CAMs)
    CDH20; cadherin 20, type 2 [KO:K06807]
      K06807 CDH20; cadherin 20, type 2  Cell adhesion molecules (CAMs)
  Other classic cadherins
    CDH13; cadherin 13, H-cadherin [KO:K06808]
      K06808 CDH13; cadherin 13, H-cadherin  Cell adhesion molecules (CAMs)
    CDH15, CDH3, CDH14; cadherin 15, M-cadherin [KO:K06809]
      K06798 CDH6; cadherin 6, type 2, K-cadherin  Cell adhesion molecules (CAMs)
      K06799 CDH7; cadherin 7, type 2  Cell adhesion molecules (CAMs)
      K06801 CDH9; cadherin 9, type 2, T1-cadherin  Cell adhesion molecules (CAMs)
      K06804 CDH12; cadherin 12, type 2, N-cadherin 2  Cell adhesion molecules (CAMs)
      K06809 CDH15, CDH3, CDH14; cadherin 15, M-cadherin  Cell adhesion molecules (CAMs)
    CDH16; cadherin 16, KSP-cadherin [KO:K06810]
      K06810 CDH16; cadherin 16, KSP-cadherin  Cell adhesion molecules (CAMs)
    CDH17; cadherin 17, LI cadherin [KO:K06811]
      K05689 CDHE, CDH1; cadherin 1, type 1, E-cadherin  Cell adhesion molecules (CAMs)
      K06811 CDH17; cadherin 17, LI cadherin  Cell adhesion molecules (CAMs)
    CDH22; cadherin 22 [KO:K06812]
      K06812 CDH22; cadherin 22  Cell adhesion molecules (CAMs)
    CDH23; cadherin 23 [KO:K06813]
      K06813 CDH23; cadherin 23  Cell adhesion molecules (CAMs)
      K16500 PCDH15; protocadherin-15  Cell adhesion molecules (CAMs)
    CDH24; cadherin-like 24 [KO:K06814]
      K06814 CDH24; cadherin-like 24  Cell adhesion molecules (CAMs)
Clustered protocadherin
  PCDHA; protocadherin alpha [KO:K16493]
    K16493 PCDHA; protocadherin alpha  Cell adhesion molecules (CAMs)
    VLA-5  Cell adhesion molecules (CAMs)
      K06484 ITGA5; integrin alpha 5
      K05719 ITGB1; integrin beta 1
  PCDHB; protocadherin beta [KO:K16494]
    K16494 PCDHB; protocadherin beta  Cell adhesion molecules (CAMs)
  PCDHGA; protocadherin gamma subfamily A [KO:K16495]
    K16495 PCDHGA; protocadherin gamma subfamily A  Cell adhesion molecules (CAMs)
  PCDHGB; protocadherin gamma subfamily B [KO:K16496]
    K16496 PCDHGB; protocadherin gamma subfamily B  Cell adhesion molecules (CAMs)
  PCDHGC; protocadherin gamma subfamily C [KO:K16497]
    K16497 PCDHGC; protocadherin gamma subfamily C  Cell adhesion molecules (CAMs)
Non-clustered protocadherin
  PCDHD1; protocadherin delta 1 [KO:K16498]
    K16498 PCDHD1; protocadherin delta 1  Cell adhesion molecules (CAMs)
  PCDHD2; protocadherin delta 2 [KO:K16499]
    K16499 PCDHD2; protocadherin delta 2  Cell adhesion molecules (CAMs)
  PCDH15; protocadherin-15 [KO:K16500]
    K16500 PCDH15; protocadherin-15  Cell adhesion molecules (CAMs)
    K06813 CDH23; cadherin 23  Cell adhesion molecules (CAMs)
  CDHR1, PCDH21; cadherin-related family member 1 [KO:K16501]
    K16501 CDHR1, PCDH21; cadherin-related family member 1  Cell adhesion molecules (CAMs)
  CDHR2, PCDH24, PCLKC; cadherin-related family member 2 [KO:K16502]
    K16502 CDHR2, PCDH24, PCLKC; cadherin-related family member 2  Cell adhesion molecules (CAMs)
  CDHR3, CDH28; cadherin-related family member 3 [KO:K16503]
    K16503 CDHR3, CDH28; cadherin-related family member 3  Cell adhesion molecules (CAMs)
  CDHR4, CDH29; cadherin-related family member 4 [KO:K16504]
    K16504 CDHR4, CDH29; cadherin-related family member 4  Cell adhesion molecules (CAMs)
  CDHR5, MUCDHL; cadherin-related family member 5 [KO:K16505]
    K16505 CDHR5, MUCDHL; cadherin-related family member 5  Cell adhesion molecules (CAMs)
FATs
  FAT1_2_3; protocadherin Fat 1/2/3 [KO:K16506]
    K16506 FAT1_2_3; protocadherin Fat 1/2/3  Cell adhesion molecules (CAMs)
  FAT4; protocadherin Fat 4 [KO:K16669]
    K16669 FAT4; protocadherin Fat 4  Cell adhesion molecules (CAMs)
Dachsous
  DCHS1_2, PCDH16_23; protocadherin-16/23 [KO:K16507]
    K16507 DCHS1_2, PCDH16_23; protocadherin-16/23  Cell adhesion molecules (CAMs)
Flamingos
  CELSR1; cadherin EGF LAG seven-pass G-type receptor 1 [KO:K04600]
    K04600 CELSR1; cadherin EGF LAG seven-pass G-type receptor 1  Cell adhesion molecules (CAMs)
  CELSR2; cadherin EGF LAG seven-pass G-type receptor 2 [KO:K04601]
    K04601 CELSR2; cadherin EGF LAG seven-pass G-type receptor 2  Cell adhesion molecules (CAMs)
  CELSR3; cadherin EGF LAG seven-pass G-type receptor 3 [KO:K04602]
    K04602 CELSR3; cadherin EGF LAG seven-pass G-type receptor 3  Cell adhesion molecules (CAMs)

## 6. Sialomucin Family
GLYCAM1; glycosylation dependent cell adhesion molecule 1 [KO:K06815]
  K06495 SELL; selectin, lymphocyte  Cell adhesion molecules (CAMs)
CD34; CD34 antigen [KO:K06474]
  K06495 SELL; selectin, lymphocyte  Cell adhesion molecules (CAMs)
GLG1, ESL1; golgi apparatus protein 1 [KO:K06816]
  K06494 SELE; selectin, endothelial cell  Cell adhesion molecules (CAMs)
  K13375 TGFB1; transforming growth factor beta-1  Soluble ligands
  K04358 FGF; fibroblast growth factor  Soluble ligands
  K06051 DLL; delta  Other cell surface / pericellular molecules
SPN, CD43; sialophorin [KO:K06477]
  K06490 ICAM1; intercellular adhesion molecule 1  Cell adhesion molecules (CAMs)
  K06548 SN, SIGLEC1; sialoadhesin  Cell adhesion molecules (CAMs)
  K06494 SELE; selectin, endothelial cell  Cell adhesion molecules (CAMs)
  K10104 FCN; ficolin  Other cell surface / pericellular molecules
CD68; CD68 antigen [KO:K06501]
CD96; CD96 antigen [KO:K06517]
  K06539 PVR, NECL5; poliovirus receptor  Cell adhesion molecules (CAMs)
  K06081 PVRL1; poliovirus receptor-related protein 1  Cell adhesion molecules (CAMs)
SELPLG; selectin P ligand [KO:K06544]
  K06496 SELP; selectin, platele  Cell adhesion molecules (CAMs)
  K06494 SELE; selectin, endothelial cell  Cell adhesion molecules (CAMs)
  K06495 SELL; selectin, lymphocyte  Cell adhesion molecules (CAMs)
PODXL; podocalyxin-like [KO:K06817]
  K06495 SELL; selectin, lymphocyte  Cell adhesion molecules (CAMs)
PODXL2; podocalyxin-like 2 [KO:K06818]
  K06495 SELL; selectin, lymphocyte  Cell adhesion molecules (CAMs)
  K06494 SELE; selectin, endothelial cell  Cell adhesion molecules (CAMs)
  K06496 SELP; selectin, platele  Cell adhesion molecules (CAMs)
CD164, MGC24; CD164 antigen [KO:K06546]
CD300LG, NEPMUCIN; CMRF35-like molecule 9 [KO:K16663]
  K06495 SELL; selectin, lymphocyte  Cell adhesion molecules (CAMs)
EMCN; endomucin [KO:K16664]
  K06495 SELL; selectin, lymphocyte  Cell adhesion molecules (CAMs)

## 7. Others
TNFRSF5, CD40; tumor necrosis factor receptor superfamily, member 5 [KO:K03160]
  K03161 TNFSF5, CD40L; tumor necrosis factor ligand superfamily member 5  Cell adhesion molecules (CAMs)
TNFSF5, CD40L; tumor necrosis factor (ligand) superfamily, member 5 [KO:K03161]
  VLA-5  Cell adhesion molecules (CAMs)
    K06484 ITGA5; integrin alpha 5
    K05719 ITGB1; integrin beta 1
  CR3, Mac-1  Cell adhesion molecules (CAMs)
    K06461 ITGAM; integrin alpha M
    K06464 ITGB2; integrin beta 2
  alpha IIb beta 3  Cell adhesion molecules (CAMs)
    K06476 ITGA2B; integrin alpha 2B
    K06493 ITGB3; integrin beta 3
  K03160 TNFRSF5, CD40; tumor necrosis factor receptor superfamily member 5  Cell adhesion molecules (CAMs)
NRP1; neuropilin 1 [KO:K06724]
  K05448 VEGFA; vascular endothelial growth factor A  Soluble ligands
  K16858 VEGFB; vascular endothelial growth factor B  Soluble ligands
  K16859 PGF; placenta growth factor  Soluble ligands
  K05449 VEGFC_D; vascular endothelial growth factor C/D  Soluble ligands
  K06840 SEMA3; semaphorin 3  Other cell surface / pericellular molecules
NRP2; neuropilin 2 [KO:K06819]
  K06756 NRCAM; neuronal cell adhesion molecule  Cell adhesion molecules (CAMs)
  K06758 CHL1; L1 cell adhesion molecule like protein  Cell adhesion molecules (CAMs)
  K05448 VEGFA; vascular endothelial growth factor A  Soluble ligands
  K16858 VEGFB; vascular endothelial growth factor B  Soluble ligands
  K16859 PGF; placenta growth factor  Soluble ligands
  K05449 VEGFC_D; vascular endothelial growth factor C/D  Soluble ligands
  K06840 SEMA3; semaphorin 3  Other cell surface / pericellular molecules
  K06521 SEMA4; semaphorin 4  Other cell surface / pericellular molecules
PLXNA; plexin A [KO:K06820]
  K06756 NRCAM; neuronal cell adhesion molecule  Cell adhesion molecules (CAMs)
  K06840 SEMA3; semaphorin 3  Other cell surface / pericellular molecules
  K06521 SEMA4; semaphorin 4  Other cell surface / pericellular molecules
  K06842 SEMA6; semaphorin 6  Other cell surface / pericellular molecules
PLXNB; plexin B [KO:K06821]
  K06521 SEMA4; semaphorin 4  Other cell surface / pericellular molecules
  K06841 SEMA5; semaphorin 5  Other cell surface / pericellular molecules
PLXNC; plexin C [KO:K06572]
  K06529 SEMA7, CD108; semaphorin 7  Other cell surface / pericellular molecules
PLXND; plexin D [KO:K06822]
  K06840 SEMA3; semaphorin 3  Other cell surface / pericellular molecules
SDC1; syndecan 1 [KO:K06257]
  VLA-5  Cell adhesion molecules (CAMs)
    K06484 ITGA5; integrin alpha 5
    K05719 ITGB1; integrin beta 1
  VNR  Cell adhesion molecules (CAMs)
    K06487 ITGAV; integrin alpha V
    K06493 ITGB3; integrin beta 3
  alpha 6 beta 4  Cell adhesion molecules (CAMs)
    K06485 ITGA6; integrin alpha 6
    K06525 ITGB4; integrin beta 4
  alpha V beta 5  Cell adhesion molecules (CAMs)
    K06487 ITGAV; integrin alpha V
    K06588 ITGB5; integrin beta 5
  K06236 COL1AS; collagen, type I/II/III/V/XI/XXIV/XXVII, alpha  Extracellular matrix (ECM) components
  K05717 FN1; fibronectin 1  Extracellular matrix (ECM) components
  K06252 TN; tenascin  Extracellular matrix (ECM) components
  K05460 HGF; hepatocyte growth factor  Soluble ligands
  K06732 CDCP1; CUB domain-containing protein 1  Other cell surface / pericellular molecules
SDC2; syndecan 2 [KO:K16336]
  K05695 PTPRF, LAR; receptor-type tyrosine-protein phosphatase F [EC:3.1.3.48]  Cell adhesion molecules (CAMs)
SDC3; syndecan 3 [KO:K16337]
SDC4; syndecan 4 [KO:K16338]
  K06514 THY1, CD90; Thy-1 cell surface antigen  Cell adhesion molecules (CAMs)
  VLA-5  Cell adhesion molecules (CAMs)
    K06484 ITGA5; integrin alpha 5
    K05719 ITGB1; integrin beta 1
  alpha 6 beta 4  Cell adhesion molecules (CAMs)
    K06485 ITGA6; integrin alpha 6
    K06525 ITGB4; integrin beta 4
  K04659 THBS2S; thrombospondin 2/3/4/5  Extracellular matrix (ECM) components
  K05717 FN1; fibronectin 1  Extracellular matrix (ECM) components
  K06252 TN; tenascin  Extracellular matrix (ECM) components
  K04358 FGF; fibroblast growth factor  Soluble ligands
  K06732 CDCP1; CUB domain-containing protein 1  Other cell surface / pericellular molecules
CLDN; claudin [KO:K06087]
  K06087 CLDN; claudin  Cell adhesion molecules (CAMs)
  Hepatitis C virus [TAX:11103] [RS:NC_004102]  Viruses
OCLN; occludin [KO:K06088]
  K06088 OCLN; occludin  Cell adhesion molecules (CAMs)
  Hepatitis C virus [TAX:11103] [RS:NC_004102]  Viruses
CD99, MIC2; CD99 antigen [KO:K06520]
  K06520 CD99, MIC2; CD99 antigen  Cell adhesion molecules (CAMs)
NRXN; neurexin [KO:K07377]
  K07378 NLGN; neuroligin  Cell adhesion molecules (CAMs)
  K06265 DAG1; dystroglycan 1  Cell adhesion molecules (CAMs)
  K16665 LRRTM1_2; leucine-rich repeat transmembrane neuronal protein 1/2  Cell adhesion molecules (CAMs)
  K16656 NXPH1; neurexophilin-1  Soluble ligands
  K16657 NXPH2; neurexophilin-2  Soluble ligands
  K16658 NXPH3; neurexophilin-3  Soluble ligands
NLGN; neuroligin [KO:K07378]
  K07377 NRXN; neurexin  Cell adhesion molecules (CAMs)
DAG1; dystroglycan 1 [KO:K06265]
  K07377 NRXN; neurexin  Cell adhesion molecules (CAMs)
  Laminin-1  Extracellular matrix (ECM) components
    ------ LAMA1; laminin, alpha 1 [HSA:284217] [KO:K05637]
    K05636 LAMB1; laminin, beta 1
    K05635 LAMC1; laminin, gamma 1
  Laminin-2  Extracellular matrix (ECM) components
    ------ LAMA2; laminin, alpha 2 [HSA:3908] [KO:K05637]
    K05636 LAMB1; laminin, beta 1
    K05635 LAMC1; laminin, gamma 1
  K06255 HSPG2; heparan sulfate proteoglycan 2 (perlecan)  Extracellular matrix (ECM) components
  Mycobacterium leprae TN [TAX: 272631] [GN:mle]  Bacterial pathogens
  Lymphocytic choriomeningitis virus [TAX:11623] [RS:NC_004291]  Viruses
  Lassa virus [TAX:11620] [RS:NC_004297]  Viruses
  Mobala virus [TAX:55097] [RS:NC_007903 ]  Viruses
  Oliveros virus [TAX:42764] [RS:NC_010248]  Viruses
LRRTM1_2; leucine-rich repeat transmembrane neuronal protein 1/2 [KO:K16665]
  K07377 NRXN; neurexin  Cell adhesion molecules (CAMs)
OMG; oligodendrocyte myelin glycoprotein [KO:K16666]
  K16659 RTN4R, NGR; reticulon-4 receptor  Other cell surface / pericellular molecules
APP; amyloid beta A4 protein [KO:K04520]
  K06236 COL1AS; collagen, type I/II/III/V/XI/XXIV/XXVII, alpha  Extracellular matrix (ECM) components
  K06237 COL4A; collagen, type IV, alpha  Extracellular matrix (ECM) components
  Laminin-1  Extracellular matrix (ECM) components
    ------ LAMA1; laminin, alpha 1 [HSA:284217] [KO:K05637]
    K05636 LAMB1; laminin, beta 1
    K05635 LAMC1; laminin, gamma 1
  K16659 RTN4R, NGR; reticulon-4 receptor  Other cell surface / pericellular molecules
  K16660 RTN4RL1, NGR3; reticulon-4 receptor-like 1  Other cell surface / pericellular molecules
  K16661 RTN4RL2, NGR2; reticulon-4 receptor-like 2  Other cell surface / pericellular molecules
PTPRG; receptor-type tyrosine-protein phosphatase gamma [KO:K16667]
  K06761 CNTN3; contactin 3  Cell adhesion molecules (CAMs)
  K06762 CNTN4; contactin 4  Cell adhesion molecules (CAMs)
  K06763 CNTN5; contactin 5  Cell adhesion molecules (CAMs)
  K06764 CNTN6; contactin 6  Cell adhesion molecules (CAMs)
NTNG1; netrin-G1 [KO:K07522]
  K07523 LRRC4C, NGL1; netrin-G1 ligand  Cell adhesion molecules (CAMs)
NTNG2; netrin-G2 [KO:K16359]
  K16351 LRRC4, NGL2; netrin-G2 ligand  Cell adhesion molecules (CAMs)
FLRT; leucine-rich repeat transmembrane protein FLRT [KO:K16362]
  K07521 UNC5; netrin receptor unc-5  Cell adhesion molecules (CAMs)
CD209; CD209 antigen [KO:K06563]
  K06523 ICAM2; intercellular adhesion molecule 2  Cell adhesion molecules (CAMs)
  K06486 ICAM3; intercellular adhesion molecule 3  Cell adhesion molecules (CAMs)
  K06499 CEACAM; carcinoembryonic antigen-related cell adhesion molecule  Cell adhesion molecules (CAMs)
  CR3, Mac-1  Cell adhesion molecules (CAMs)
    K06461 ITGAM; integrin alpha M
    K06464 ITGB2; integrin beta 2
  sialyl Lewis x antigen [GL:G00242]  Other cell surface / pericellular molecules
  sialyl Lewis y antigen [GL:G00256]  Other cell surface / pericellular molecules
  sialyl Lewis a antigen [GL:G00257]  Other cell surface / pericellular molecules
  sialyl Lewis b antigen [GL:G00263]  Other cell surface / pericellular molecules
  Mycobacterium tuberculosis H37Rv [TAX:83332] [GN:mtu]  Bacterial pathogens
  Leptospira interrogans serovar Lai 56601 [TAX:189518] [GN:lil]  Bacterial pathogens
  Helicobacter pylori [TAX:85962] [GN:hpy]  Bacterial pathogens
  Human immunodeficiency virus 1 [TAX:11676] [RS:NC_001802], gp120, 41  Viruses
  Cynomolgus macaque cytomegalovirus strain Ottawa [TAX:944969] [RS:NC_016154]  Viruses
  Hepatitis C virus [TAX:11103] [RS:NC_004102]  Viruses
  Dengue virus 1 [TAX:11053] [RS:NC_001477]  Viruses
  Dengue virus 2 [TAX:11060] [RS:NC_001474]  Viruses
  Dengue virus 3 [TAX:11069] [RS:NC_001475]  Viruses
  Dengue virus 4  [TAX:11070] [RS:NC_002640]  Viruses
  SARS coronavirus [TAX:227859] [RS:NC_004718]  Viruses
  West Nile virus [TAX:11082] [RS:NC_009942]  Viruses
  Ebola virus - Mayinga, Zaire, 1976 [TAX:128952] [RS:NC_002549]  Viruses
  Influenza A virus (A/Goose/Guangdong/1/96(H5N1)) [TAX:93838] [RS:NC_007364]  Viruses
  Measles virus [TAX:11234] [RS:NC_001498]  Viruses
CD81, TAPA1; CD81 antigen [KO:K06508]
  Hepatitis C virus [TAX:11103] [RS:NC_004102]  Viruses
SCARB1; scavenger receptor class B, member 1 [KO:K13885]
  Hepatitis C virus [TAX:11103] [RS:NC_004102]  Viruses
TMIGD2, IGPR-1; transmembrane and immunoglobulin domain-containing protein 2 [KO:K16668]
  K16655 MIA; melanoma inhibitory activity protein  Soluble ligands
EFNA; ephrin-A [KO:K05462]
  K05102 EPHA1, EPH; Eph receptor A1 [EC:2.7.10.1]  Cell adhesion molecules (CAMs)
  K05103 EPHA2, ECK; Eph receptor A2 [EC:2.7.10.1]  Cell adhesion molecules (CAMs)
  K05104 EPHA3, HEK, TYRO4; Eph receptor A3 [EC:2.7.10.1]  Cell adhesion molecules (CAMs)
  K05105 EPHA4, SEK, TYRO1; Eph receptor A4 [EC:2.7.10.1]  Cell adhesion molecules (CAMs)
  K05106 EPHA5, EHK1, TYRO4; Eph receptor A5 [EC:2.7.10.1]  Cell adhesion molecules (CAMs)
  K05107 EPHA6, EHK2; Eph receptor A6 [EC:2.7.10.1]  Cell adhesion molecules (CAMs)
  K05108 EPHA7, EHK3, HEK11; EphA7 [EC:2.7.10.1]  Cell adhesion molecules (CAMs)
  K05109 EPHA8, EEK; Eph receptor A8 [EC:2.7.10.1]  Cell adhesion molecules (CAMs)
  K08897 EPHA10; Eph receptor A10 [EC:2.7.10.1]  Cell adhesion molecules (CAMs)
  K05111 EPHB2, ERK, DRT; Eph receptor B2 [EC:2.7.10.1]  Cell adhesion molecules (CAMs)
EPHA1, EPH; Eph receptor A1 [KO:K05102]
  K05462 EFNA; ephrin-A  Cell adhesion molecules (CAMs)
EPHA2, ECK; Eph receptor A2 [KO:K05103]
  K05462 EFNA; ephrin-A  Cell adhesion molecules (CAMs)
EPHA3, HEK, TYRO4; Eph receptor A3 [KO:K05104]
  K05462 EFNA; ephrin-A  Cell adhesion molecules (CAMs)
EPHA4, SEK, TYRO1; Eph receptor A4 [KO:K05105]
  K05462 EFNA; ephrin-A  Cell adhesion molecules (CAMs)
  K05463 EFNB; ephrin-B  Cell adhesion molecules (CAMs)
EPHA5, EHK1, TYRO4; Eph receptor A5 [KO:K05106]
  K05462 EFNA; ephrin-A  Cell adhesion molecules (CAMs)
EPHA6, EHK2; Eph receptor A6 [KO:K05107]
  K05462 EFNA; ephrin-A  Cell adhesion molecules (CAMs)
EPHA7, EHK3, HEK11; EphA7 [KO:K05108]
  K05462 EFNA; ephrin-A  Cell adhesion molecules (CAMs)
EPHA8, EEK; Eph receptor A8 [KO:K05109]
  K05462 EFNA; ephrin-A  Cell adhesion molecules (CAMs)
EPHA10; Eph receptor A10 [KO:K08897]
  K05462 EFNA; ephrin-A  Cell adhesion molecules (CAMs)
EFNB; ephrin-B [KO:K05463]
  K05105 EPHA4, SEK, TYRO1; Eph receptor A4 [EC:2.7.10.1]  Cell adhesion molecules (CAMs)
  K05110 EPHB1, ELK, NET; Eph receptor B1 [EC:2.7.10.1]  Cell adhesion molecules (CAMs)
  K05111 EPHB2, ERK, DRT; Eph receptor B2 [EC:2.7.10.1]  Cell adhesion molecules (CAMs)
  K05112 EPHB3, HEK2, ETK2; Eph receptor B3 [EC:2.7.10.1]  Cell adhesion molecules (CAMs)
  K05113 EPHB4, HTK; Eph receptor B4 [EC:2.7.10.1]  Cell adhesion molecules (CAMs)
  K05114 EPHB6; Eph receptor B6 [EC:2.7.10.1]  Cell adhesion molecules (CAMs)
  Nipah virus [TAX:121791] [RS:NC_002728]  Viruses
EPHB1, ELK, NET; Eph receptor B1 [KO:K05110]
  K05463 EFNB; ephrin-B  Cell adhesion molecules (CAMs)
EPHB2, ERK, DRT; Eph receptor B2 [KO:K05111]
  K05462 EFNA; ephrin-A  Cell adhesion molecules (CAMs)
  K05463 EFNB; ephrin-B  Cell adhesion molecules (CAMs)
EPHB3; EPHB3, HEK2, ETK2; Eph receptor B3 [KO:K05112]
  K05463 EFNB; ephrin-B  Cell adhesion molecules (CAMs)
EPHB4; EPHB4, HTK; Eph receptor B4 [KO:K05113]
  K05463 EFNB; ephrin-B  Cell adhesion molecules (CAMs)
EPHB6; Eph receptor B6 [KO:K05114]
  K05463 EFNB; ephrin-B  Cell adhesion molecules (CAMs)
